MNXR194953: reaction in the MetaNetX namespace

Reaction: Arg-Leu-Arg-Gly-Gly-AMC + H2O = Arg-Leu-Arg-Gly-Gly + coumarin 120
Not balanced or not checked.
Compounds:
- Arg-Leu-Arg-Gly-Gly-AMC (MNXM1137304; sabiorkM:31647)
- H2O (WATER; mnx:WATER), H2O, charge 0, SMILES [H]O[H]
- Arg-Leu-Arg-Gly-Gly (MNXM1137305; sabiorkM:31648)
- coumarin 120 (MNXM16857; chebi:51771), C10H9NO2, charge 0, SMILES CC1=CC(=O)OC2=CC(N)=CC=C12
EC numbers: 3.4.22.n14

The same reaction in each source database:
- SABIO-RK 15519: H2O + Arg-Leu-Arg-Gly-Gly-AMC = NH2Mec + Arg-Leu-Arg-Gly-Gly
